Reaction: SoxY-Thiocysteine-Sulfate (MNXM1091445) + H2O (WATER) = C15812 (MNXM163766) + sulfate (MNXM58)
Not balanced or not checked.
Compounds:
- SoxY-Thiocysteine-Sulfate (MNXM1091445; seedM:cpd36869), C3H5NO4S3*2, charge 0, SMILES [*][NH2+][C@@H](CSSS(=O)(=O)[O-])C([*])=O
- H2O (WATER; mnx:WATER), H2O, charge 0, SMILES [H]O[H]
- C15812 (MNXM163766; seedM:cpd14548)
- sulfate (MNXM58; chebi:16189), O4S, charge -2, SMILES O=S(=O)([O-])[O-]

The same reaction in each source database:
- ModelSEED: H2O + SoxY-Thiocysteine-Sulfate = Sulfate + H+ + C15812

Names: SoxB; S-sulfosulfanyl-L-cysteine sulfohydrolase
EC numbers: 3.1.6.20 (S-sulfosulfanyl-L-cysteine sulfohydrolase)
Source identifiers: ModelSEED rxn42821
MetaNetX MNXR184809
